# Deoxyuridine 5'-triphosphate nucleotidohydrolase (dut, PA5321); also called dUTPase, dUTP pyrophosphatase

Organism: Pseudomonas aeruginosa PAO1
Location: Cytoplasmic
General function: Involved in hydrolase activity
Specific function: This enzyme is involved in nucleotide metabolism:it produces dUMP, the immediate precursor of thymidine nucleotides and it decreases the intracellular concentration of dUTP so that uracil cannot be incorporated into DNA

## Metabolites
Deoxyuridine triphosphate; dUMP; Hydrogen ion; Phosphate; Pyrophosphate; Water

## Gene Ontology
Function: catalytic activity; dUTP diphosphatase activity; hydrolase activity; hydrolase activity, acting on acid anhydrides; hydrolase activity, acting on acid anhydrides, in phosphorus-containing anhydrides; nucleoside-triphosphate diphosphatase activity; pyrophosphatase activity
Process: cellular nitrogen compound metabolic process; dUTP metabolic process; metabolic process; nitrogen compound metabolic process; nucleobase, nucleoside and nucleotide metabolic process; nucleobase, nucleoside, nucleotide and nucleic acid metabolic process; nucleoside phosphate metabolic process; nucleotide metabolic process; pyrimidine deoxyribonucleoside triphosphate metabolic process; pyrimidine nucleoside triphosphate metabolic process; pyrimidine nucleotide metabolic process